Organism: Homo sapiens

Regulation collected from pathway and interaction resources:
1. Binding partners, no direction known: WDR5 [HINT, HuRI, IntAct; PMID 33961781, 32296183]

Intercellular roles and location: intracellular

Target: FAM199X
Identifier: Q6PEV8
Protein name: Protein FAM199X